Candidate Homo sapiens genes, from OCR of the figure and alias matching: MAPK1, MAPK3, MAPK11, MAPK12, MAPK13, MAPK14, MAPK8, MAPK9, MAPK10, ATR, ANTXR1, MMAB, SERPINA2, MAP3K4, MAP2K7, CHUK, IKBKB, IKBKG, IKBKE, TBK1, BAD, NR4A1

Caption: The response of the mitogen-activated protein kinase signaling (MAPK) pathway after two kinds of heat stress. Note: The blue bar represents the GTR while the red bar represents ATR; the up-regulated genes are above the line while the down-regulated genes are below the line.
Paper: Molecular Mechanism Based on Histopathology, Antioxidant System and Transcriptomic Profiles in Heat Stress Response in the Gills of Japanese Flounder. Weijie Yan, et al. Int J Mol Sci. 2022 Mar;23(6):3286. PMC8955770, F6
Pathway figure: Molecular Mechanism Based on Histopathology, Antioxidant System and Transcriptomic Profiles in Heat Stress Response in the Gills of Japanese Flounder
